Reaction class: C1b-C8x:*-*:C2c+N1b-C8y+N5x; C4a-C8x:O4a+*-*+N4y:N1b-N5x; N1b-N4y:*-C8x:C1y+C2c-C1y+C8y; N1b-N5x:*-*:C1b+C4a-C8x+C8x; N2a-N1a:*-*:C2c-C8y
KEGG reaction class RC01100 (atom-type changes at the reaction centre, the different atoms and the matched atoms)

## Substrate-product pairs
  Aminoimidazole ribotide / 2-(Formamido)-N1-(5'-phosphoribosyl)acetamidine

## Reactions
  ATP + 2-(Formamido)-N1-(5'-phosphoribosyl)acetamidine <=> ADP + Orthophosphate + Aminoimidazole ribotide (R04208)

## Pathways
  Purine metabolism (rn00230)
  Metabolic pathways (rn01100)
  Biosynthesis of secondary metabolites (rn01110)

## Orthologs
  phosphoribosylformylglycinamidine cyclo-ligase [EC:6.3.3.1] (K01933)
  phosphoribosylamine--glycine ligase / phosphoribosylglycinamide formyltransferase / phosphoribosylformylglycinamidine cyclo-ligase [EC:6.3.4.13 2.1.2.2 6.3.3.1] (K11787)
  phosphoribosylamine--glycine ligase / phosphoribosylformylglycinamidine cyclo-ligase [EC:6.3.4.13 6.3.3.1] (K11788)
